Butanoate metabolism in Staphylococcus aureus
Subsystem of Staphylococcus aureus N315 (BioModels MODEL2007150001), a genome-scale metabolic model of Staphylococcus aureus. It holds 16 reactions and 13 genes.
The model assigns no subsystems; reactions are grouped by the KEGG pathway of their KEGG reaction, so a group may be only a fragment of its pathway.

reaction | equation | compartment | EC | gene rule | PMID
R01975: (S)-3-Hydroxybutanoyl-CoA:NAD+ oxidoreductase | (S)-3-Hydroxybutanoyl-CoA + NAD+ ⇌ Acetoacetyl-CoA + NADH | cytosol | 1.1.1.35 | SA0224 | -
R01977: (R)-3-Hydroxybutanoyl-CoA:NADP+ oxidoreductase | (R)-3-Hydroxybutanoyl-CoA + NADP+ ⇌ Acetoacetyl-CoA + NADPH | cytosol | 1.1.1.36 | - | -
R00238: Acetyl-CoA:acetyl-CoA C-acetyltransferase | 2 Acetyl-CoA ⇌ CoA + Acetoacetyl-CoA | cytosol | 2.3.1.9, 2.3.1.16 | SA0342 or SA0534 or SA0223 | -
R01978: (S)-3-Hydroxy-3-methylglutaryl-CoA acetoacetyl-CoA-lyase | (S)-3-Hydroxy-3-methylglutaryl-CoA + CoA ⇌ Acetyl-CoA + H2O + Acetoacetyl-CoA | cytosol | 2.3.3.10 | SA2334 | -
R00212: Acetyl-CoA:formate C-acetyltransferase | Acetyl-CoA + Formate ⇌ CoA + Pyruvate | cytosol | 2.3.1.54 | SA0218 | -
R00226: (S)-2-acetolactate pyruvate-lyase (carboxylating) | (S)-2-Acetolactate + CO2 ⇌ 2 Pyruvate | cytosol | 2.2.1.6 | SA1859 or SA1860 or SA2008 | -
R02946: (R,R)-Butane-2,3-diol:NAD+ oxidoreductase | (R,R)-Butane-2,3-diol + NAD+ ⇌ (R)-Acetoin + NADH + H+ | cytosol | 1.1.1.4 | - | -
R02948: (2S)-2-hydroxy-2-methyl-3-oxobutanoate carboxy-lyase [(3R)-3-hydroxybutan-2-one-forming] | (S)-2-Acetolactate ⇌ (R)-Acetoin + CO2 | cytosol | 4.1.1.5 | SA2007 or SA2394 | -
R02855: (R)-Acetoin:NAD+ oxidoreductase | (R)-Acetoin + NAD+ ⇌ Diacetyl + NADH | cytosol | 1.1.1.303 | - | -
R01172: butyraldehyde:NAD+ oxidoreductase (CoA-acetylating) | Butanal + CoA + NAD+ ⇌ Butanoyl-CoA + NADH + H+ | cytosol | 1.2.1.10, 1.2.1.57, 1.2.1.87 | SA0143 | -
R01171: Butanoyl-CoA:(acceptor) 2,3-oxidoreductase | Butanoyl-CoA + NAD+ ⇌ Crotonoyl-CoA + NADH + H+ | cytosol | 1.3.1.44 | - | -
R01175: Butanoyl-CoA:oxygen 2-oxidoreductase | Butanoyl-CoA + FAD ⇌ FADH2 + Crotonoyl-CoA | cytosol | 1.3.3.6, 1.3.8.1, 1.3.8.7, 1.3.99.- | - | -
R03026: (S)-3-Hydroxybutanoyl-CoA hydro-lyase | (S)-3-Hydroxybutanoyl-CoA ⇌ Crotonoyl-CoA + H2O | cytosol | 4.2.1.17 | - | -
R05119: 3-Butyn-1-al:NAD+ oxidoreductase | 3-Butyn-1-al + NAD+ + H2O ⇌ 3-Butynoate + NADH | cytosol | - | - | -
R01648: 4-Aminobutanoate:2-oxoglutarate aminotransferase | 4-Aminobutanoate + 2-Oxoglutarate ⇌ Succinate semialdehyde + L-Glutamate | cytosol | 2.6.1.19 | SA2397 | -
R00261: L-Glutamate 1-carboxy-lyase | L-Glutamate ⇌ 4-Aminobutanoate + CO2 | cytosol | 4.1.1.15 | - | -